Candidate Mus musculus genes, from OCR of the figure and alias matching: Tim, Pink1, Eif2a

Caption: Mitochondrial stress response pathways. (A) Recognition and selective degradation of damaged mitochondria is mediated by mitophagy. The kinase PINK1 is stabilized specifically on damaged mitochondria where it recruits the ubiquitin ligase Parkin, which ubiquitinates multiple mitochondrial outer membrane proteins. Ubiquitinated mitochondria are then engulfed by autophagosomes and trafficked to lysosomes where they are degraded. (B) The kinase GCN2, which is activated during mitochondrial dysfunction, mediates translation attenuation during mitochondrial dysfunction by phosphorylating the translation initiation factor eIF2α, which serves to reduce the influx of proteins into mitochondria. (C) Accumulation of mislocalized mitochondrial proteins in the cytosol stimulates proteasome activity to limit the accumulation of the toxic proteins in a pathway dubbed UPRam (unfolded protein response activated by mistargeted proteins). (D) The UPRmt is regulated by the competing organelle targeting sequences in the transcription factor ATFS-1. If ATFS-1 is imported into the mitochondrial matrix via the MTS, the transcription factor is degraded. However, if ATFS-1 cannot be imported due to mitochondrial dysfunction, it is trafficked to the nucleus, via the NLS, to activate transcription.
Paper: UPRmt regulation and output: a stress response mediated by mitochondrial-nuclear communication. Andrew Melber, et al. Cell Res. 2018 Mar;28(3):281-295. PMC5835775, F1
Pathway figure: Mitochondrial stress response pathways
